Prostate Cancer
Organism: Homo sapiens
SIGNOR pathway: SIGNOR-PC

Prostate cancer (PC) is the most common male tumor. Usually is an indolent disease but about 30% of cases become aggressive; in case of metastatic cancer, about 70-80% of patients respond to androgen-deprivation therapy, but in later stages PC becomes hormone-independent and more aggressive resulting in the second cause of all male cancer deaths. PC is an heterogeneous and complex disease; it could be divided in two categories based on the presence/absence of genomic rearrangements that place proteins of the ETS transcription factor family, frequently ERG, under control of androgen responsive promoter TMPRSS2. Increased expression of ETS factors under control of AR promoter activates transcriptional program that contributes to oncogenesis by upregulating MYC and EZH2 proteins and repressing NKX3.1 ETS fusion proteins are found in 60% of PC, and the fusion-negative category could be divided into several subtype group. The most studied genomic alterations in PC affect : • the androgen receptor (AR) signalling pathway: AR plays a crucial role in the early development of PC and in its progression because of the lead role of androgen receptor transcriptional program in prostate epithelium cells. • PTEN mutations and/or deletions: PTEN is a phosphatase that acts as a tumor suppressor downregulating the PI3K-AKT signaling pathway which is essential for cell cycle progression and cell survival. • loss of function mutation of the tumor suppressor NKX3.1: this is an early event in prostate carcinogenesis. NKX3.1 and AR directly regulate each other in a loop and, together with FOXA1, are important regulators in PC progression. • point mutations in SPOP are common in primary PC. SPOP binds and promotes the degradation of SRC-3, an AR cofactor, whereas SPOP mutants lose this ability, leading to upregulated androgen signaling.

Causal relations, from stimulus to outcome:
- HGF (Hepatocyte growth factor) [extracellular] up-regulates MET [receptor] by binding.
  Evidence (PMID 8380735; Homo sapiens): Hgf is the ligand for p190met, the receptor tyrosine kinase encoded by the met proto-oncogene.
- SPOP (Speckle-type POZ protein) destabilizes NCOA3 [nuclear factor] by binding.
  Evidence (PMID 24239470; Homo sapiens): Mutations in SPOP represent the most common point mutations in primary prostate cancer,with recurrent mutations in SPOP in 6% to 15% of multiple independent cohorts. Wild-type SPOP will bind and promote the degradation of SRC-3,whereas prostate cancer–derived SPOP mutants lose this ability,leading to increased androgen signaling in certain model systems.
- ERG (Transcriptional regulator ERG) increases the expression of EZH2 [nuclear factor] by transcriptional regulation (indirect).
  Evidence (PMID 25277175; Homo sapiens): Increased expression of ERG or other ETS factors under control of androgen responsive promoter (TMPRSS2) is an inevitable consequence of the fusion events, and it activates transcriptional program that contributes to oncogenesis by upregulating expression of, among others, MYC, EZH2 and SOX9 and repressing NKX3.
- ERG increases the expression of MYC [nuclear factor] by transcriptional regulation (indirect).
  Evidence (PMID 25277175; Homo sapiens): Increased expression of ERG or other ETS factors under control of androgen responsive promoter (TMPRSS2) is an inevitable consequence of the fusion events, and it activates transcriptional program that contributes to oncogenesis by upregulating expression of, among others, MYC, EZH2 and SOX9 and repressing NKX3.
- FOXA1 (Hepatocyte nuclear factor 3-alpha) [nuclear factor] represses the expression of AR by transcriptional regulation.
  Evidence (PMID 24875621; Homo sapiens): FOXA1 directly inhibits AR expression and thus the transcription of its target genes. FOXA1 inhibits AR gene expression in prostate cancer. oss of FOXA1 may lead to androgen-independent AR signaling and thus castration-resistant prostate cancer progression. Indeed, we have recently reported that FOXA1 is downregulated in CRPC
- NCOA2 (Nuclear receptor coactivator 2) [nuclear factor] up-regulates the activity of AR by binding.
  Evidence (PMID 24239470; Homo sapiens): The NCOA2 gene encodes a transcriptional coactivator (SRC-2) that modulates gene expression by hormone receptors, including AR. NCOA2 is both amplified and rarely mutated in prostate cancers, with higher NCOA2 levels resulting in increased androgen signaling readout. Furthermore, as mentioned previously, SRC-3, a close homolog encoded by NCOA3, is a substrate of SPOP whose protein levels are increased by SPOP mutation, potentially linking these common point mutations to the androgen axis
- NCOA2 [nuclear factor] up-regulates PPARG [nuclear factor] by binding.
  Evidence (PMID 18584035; Homo sapiens): Collectively, our data provide the first evidence that erbeta-deficiency protects against diet-induced ir and glucose intolerance which involves an augmented ppargamma signaling in adipose tissue. Moreover, our data suggest that the coactivators src1 and tif2 are involved in this interaction.
- MET (Hepatocyte growth factor receptor) [receptor] up-regulates Metastasis (phenotype) (indirect).
  Evidence (PMID 22035268; Homo sapiens, prostate cancer cell line): C-Met expression and activation appears to be one of the common mechanisms of resistance to other targeted therapies. Given these multiple roles of c-Met in prostate cancer, several c-Met inhibitors have been developed. Evidence to date suggests that aberrant activation of the HGF/c-Met axis in prostate cancer epithelial cells appears to be a relatively late event in tumor progression. C-Met expression increases in advanced stages of the disease, with the highest expression observed in bone metastases.
- AR (Androgen receptor) up-regulates Survival (phenotype) (indirect).
  Evidence (PMID 15861399; Homo sapiens): AR homodimers recruit a panoply of factors including coactivators and mediator proteins whose enzymatic activities promote chromatin remodeling and transcriptional regulation of target genes leading to cell differentiation, survival, and proliferation
- AR increases the expression of NKX3-1 [nuclear factor] by transcriptional regulation.
  Evidence (PMID 16697957; Homo sapiens): Whereas androgen receptor (AR) positively regulates NKX3.1 expression, NKX3.1 negatively modulates AR transcription and consequently the AR-associated signaling events.
- AR up-regulates Differentiation (phenotype) (indirect).
  Evidence (PMID 15861399; Homo sapiens): AR homodimers recruit a panoply of factors including coactivators and mediator proteins whose enzymatic activities promote chromatin remodeling and transcriptional regulation of target genes leading to cell differentiation, survival, and proliferation
- AR increases the expression of TMPRSS2 [receptor] by transcriptional regulation.
  Evidence (PMID 24505269; Homo sapiens): Recurrent gene fusion between the androgen-regulated gene TMPRSS2 and members of the ETS transcription factor family, most commonly ERG, are present in about 50% of prostate cancer cases. Presence of this fusion gene is a critical event in the development of prostate cancer. the more aggressive phenotype that arises with the presence of TMPRSS2-ERG at least in part is caused by changes in the tumor stroma.
- AR up-regulates Proliferation (phenotype) (indirect).
  Evidence (PMID 15861399; Homo sapiens): AR homodimers recruit a panoply of factors including coactivators and mediator proteins whose enzymatic activities promote chromatin remodeling and transcriptional regulation of target genes leading to cell differentiation, survival, and proliferation
- AR increases the expression of UBE2C by transcriptional regulation.
  Evidence (PMID 19632176; Homo sapiens): The evolution of prostate cancer from an androgen-dependent state (ADPCa) to one that is androgen-independent (AIPCa) marks its lethal progression. The androgen receptor (AR) is essential in both, though its function in AIPCa is poorly understood. We have defined the direct AR-dependent target genes in both AIPCa and ADPCa by generating AR-dependent gene expression profiles and AR cistromes. In contrast to ADPCa, AR selectively up-regulates M-phase cell cycle genes in AIPCa including UBE2C, a gene that inactivates the M-phase checkpoint.
- MYC (Myc proto-oncogene protein) [nuclear factor] up-regulates Proliferation (phenotype) (indirect).
  Evidence (PMID 21408055; Homo sapiens, skeletal muscle): We have demonstrated that following muscle damage, phosphorylated STAT3 (p-STAT3) in SCs increases early (within one hour), inducing downstream target genes (i.e. GP130 and SOCS3), which further regulate the increase in STAT3 production and response (as induced via IL-6), leading to increased cMyc expression, which drives cell proliferation
  Evidence (PMID 7882978; Mus musculus, lens fiber): These observations indicate that continued late-stage expression of L-myc affected differentiation processes directly, rather than indirectly through deregulated growth control, whereas constitutive c-myc expression inhibited proliferative arrest, but did not appear to disturb differentiation.
  Evidence (PMID 9552384; Homo sapiens): C-myc has emerged as one of the central regulators of mammalian cell proliferation.
- PPARG (Peroxisome proliferator-activated receptor gamma) [nuclear factor] down-regulates HDAC1 by relocalization.
  Evidence (PMID 16431920; Homo sapiens): These data suggest that c/ebp beta activates a single unified pathway of adipogenesis involving its stimulation of ppargamma expression, which then activates c/ebp alpha expression by dislodging hdac1 from the promoter for degradation in the proteasome
- PPARG [nuclear factor] down-regulates the activity of PTEN.
  Evidence (PMID 23128507; Homo sapiens; PAX8-PPARγ fusion protein): The PAX8-PPARγ rearrangement leads to strong induction of the PPARγ protein and the consequent abrogation of the normal PPARγ function. PPARγ overexpression abolishes the PTEN-inhibitory effect on immunoactive AKT, which in turn induces the PI3K signaling pathway.
- EZH2 (Histone-lysine N-methyltransferase EZH2) [nuclear factor] up-regulates the activity of AR by binding.
  Evidence (PMID 23239736; Homo sapiens): This study demonstrates that phosphorylation of EZH2 at Ser21, mediated directly or indirectly by the PI3K-Akt pathway, can switch its function from a Polycomb repressor to a transcriptional coactivator of AR (and potentially other factors).
- TMPRSS2 (Transmembrane protease serine 2) [receptor] increases the expression of HGF [extracellular] by transcriptional regulation.
  Evidence (PMID 25122198; Homo sapiens): we identified pro-hepatocyte growth factor (HGF) as a TMPRSS2 substrate and confirmed that HGF and it's cognate receptor c-Met are activated in prostate cancers expressing TMPRSS2, a finding that also associated with the acquisition of a pro-invasive mesenchymal gene expression program.
- UBE2C (Ubiquitin-conjugating enzyme E2 C) down-regulates Mitotic_checkpoint (phenotype) (indirect).
  Evidence (PMID 19632176; Homo sapiens): The evolution of prostate cancer from an androgen-dependent state (ADPCa) to one that is androgen-independent (AIPCa) marks its lethal progression. The androgen receptor (AR) is essential in both, though its function in AIPCa is poorly understood. We have defined the direct AR-dependent target genes in both AIPCa and ADPCa by generating AR-dependent gene expression profiles and AR cistromes. In contrast to ADPCa, AR selectively up-regulates M-phase cell cycle genes in AIPCa including UBE2C, a gene that inactivates the M-phase checkpoint.
- PTEN (Phosphatidylinositol 3,4,5-trisphosphate 3-phosphatase and dual-specificity protein phosphatase PTEN) down-regulates the activity of AKT (protein family) (indirect).
  Evidence (PMID 20596030; Homo sapiens, leukemia cell): Exposure of eol-1r cells to imatinib failed to dephosphorylate akt, erk and stat5, although pdgfralpha was effectively inactivated. The forced expression of pten negatively regulated these signal pathways and sensitized eol-1r cells to imatinib.
  Evidence (PMID 19903340; Homo sapiens, DU-145 cell): PTEN-mediated suppression of the PI3K/AKT pathway is well established, accumulating evidence suggests that nuclear PTEN also plays a critical role in tumor suppression
- PTEN down-regulates the quantity of PIP3 (small molecule) [receptor] by chemical modification.
  Evidence (PMID 11875759; Homo sapiens): PTEN dephosphorylates PI3P, lowering its cellular levels and resulting in the down-regulation of AKT.
- PTEN down-regulates the activity of PIK3CA (indirect).
  Evidence (PMID 18794881; Homo sapiens): The pten tumour suppressor is a lipid and protein phosphatase that inhibits phosphoinositide 3-kinase (pi3k)-dependent by dephosphorylating phosphatidylinositol 3,4,5-trisphosphate (ptdinsp(3)).
- NKX3-1 (Homeobox protein Nkx-3.1) [nuclear factor] represses the expression of AR by transcriptional regulation.
  Evidence (PMID 16697957; Homo sapiens): Whereas androgen receptor (AR) positively regulates NKX3.1 expression, NKX3.1 negatively modulates AR transcription and consequently the AR-associated signaling events.
- NKX3-1 [nuclear factor] down-regulates the activity of HDAC1 by binding.
  Evidence (PMID 16697957; Homo sapiens): NKX3.1 also binds HDAC1 and releases p53 from p53-MDM2-HDAC1 complex, promoting p53 acetylation and activity.
- NKX3-1 [nuclear factor] down-regulates the activity of AKT (protein family).
  Evidence (PMID 16697957; Homo sapiens): NKX3.1 negatively regulates AKT activity in an AR-dependent manner
- NKX3-1 [nuclear factor] stabilizes TP53 [nuclear factor] (indirect).
  Evidence (PMID 16697957; Homo sapiens): NKX3.1 stabilizes p53.NKX3.1 can physically associate with HDAC1 and promotes p53 acetylation by recruiting HDAC1 from p53-MDM2-HDAC1 complex
- PIP3 (small molecule) [receptor] up-regulates the activity of PDPK1 by relocalization.
  Evidence (PMID 9637919; Chlorocebus aethiops): In response to PDGF, binding of ptdlns (3,4,5)p3 and/or ptdlns(3,4)p2 to the PH domain of PDK-1 causes its translocation to the plasma membrane where it co-localises with PKB, significantly contributing to the scale of PKB activation.
- PIK3CA (Phosphatidylinositol 4,5-bisphosphate 3-kinase catalytic subunit alpha isoform) up-regulates Survival (phenotype) (indirect).
  Evidence (PMID 14665640; Chlorocebus aethiops, COS cell): Signal transduction pathways triggered by Tie2 have been extensively examined. Tyr-1101of Tie2 directly associates in a phosphotyrosine (pTyr)-dependent manner with the p85 regulatory subunit of phosphatidylinositol (PI) 3-kinase, which in turn activate PI 3-kinase, leading to cell motility and survival
- PIK3CA up-regulates the activity of AKT (protein family) by phosphorylation.
  Evidence (PMID 12167717; Homo sapiens): PKB induction requires phosphorylation of two critical residues, threonine 308 in the activation loop and serine 473 near the carboxyl terminus. Membrane localization of PKB was found to be a primary determinant of serine 473 phosphorylation. PI3K activity was equally important for promoting phosphorylation of serine 473,
- PIK3CA up-regulates the activity of AKT (protein family) (indirect).
  Evidence (PMID 19573809; Homo sapiens, breast cancer cell): However, here we show through phosphoprotein profiling and functional genomic studies that many PIK3CA mutant cancer cell lines and human breast tumors exhibit only minimal AKT activation and a diminished reliance on AKT for anchorage-independent growth
- AKT (protein family: AKT1, AKT2, AKT3) down-regulates the activity of EZH2 [nuclear factor] by phosphorylation at Ser21 (CWRKRVKsEYMRLRQ).
  Evidence (PMID 16224021; Homo sapiens): Enhancer of zeste homolog 2 (ezh2) is a methyltransferase that plays an important role in many biological processes through its ability to trimethylate lysine 27 in histone h3. Here, we show that akt phosphorylates ezh2 at serine 21 and suppresses its methyltransferase activity by impeding ezh2 binding to histone h3
- AKT (protein family) down-regulates the activity of AR by phosphorylation at Ser792 (CVRMRHLsQEFGWLQ).
  Evidence (PMID 11404460; Chlorocebus aethiops, COS-1 cell): Akt suppresses androgen-induced apoptosis by phosphorylating and inhibiting androgen receptor. Here, we demonstrate that akt phosphorylates the androgen receptor (ar) at ser-210 and ser-790
- AKT (protein family) down-regulates AR by phosphorylation at Ser215 (SGRAREAsGAPTSSK).
  Evidence (PMID 17470458; Homo sapiens, neuron): The work presented here is the first demonstration that phosphorylation at s215 and s792 by akt regulates ligand binding, and the subcellular distribution of the receptor
- AKT (protein family) up-regulates Proliferation (phenotype) (indirect).
  Evidence (PMID 16982699; Mus musculus): Protein kinase B (PKB/Akt) is an important modulator of insulin signaling, cell proliferation, and survival. Using small interfering RNA duplexes in nontransformed mammalian cells, we show that only Akt1 is essential for cell proliferation
  Evidence (PMID 24743741; Homo sapiens): Activation of PDGFRα stimulates proliferation of PDGFRα(+) cells through PI3K-Akt and MEK2-MAPK signaling pathways, and aberrant accumulation of PDGFRα(+) cells was conspicuous in muscles of patients with both genetic and non-genetic muscle diseases.
- AKT (protein family) up-regulates Survival (phenotype) (indirect).
  Evidence (PMID 16288293; Homo sapiens): Akt promotes both cell growth and cell survival by inactivating its downstream substrates including GSK3, BAD, FOXO and TSC2.
  Evidence (PMID 15526160; Homo sapiens, mast cell): c-Kit promotes survival via PI3-kinase-dependent activation of Akt and phosphorylation of Bad, a pro-apoptotic molecule, at S136 in vivo.
- AKT (protein family) up-regulates the activity of MDM2 by phosphorylation at Ser166 (SSRRRAIsETEENSD), Ser186 (RQRKRHKsDSISLSF), Ser188 (RKRHKSDsISLSFDE).
  Evidence (PMID 15169778; Homo sapiens): Stabilization of mdm2 via decreased ubiquitination is mediated by protein kinase b/akt-dependent phosphorylation.
  Evidence (PMID 11504915; Homo sapiens): Mitogen-induced activation of phosphatidylinositol 3-kinase (pi3-kinase) and its downstream target, the akt/pkb serine-threonine kinase, results in phosphorylation of mdm2 on serine 166 and serine 186. Phosphorylation on these sites is necessary for translocation of mdm2 from the cytoplasm into the nucleus.Both akt expression and serum treatment induced phosphorylation of mdm2 at ser186.
  Evidence (PMID 15169778; Homo sapiens): Stabilization of mdm2 via decreased ubiquitination is mediated by protein kinase b/akt-dependent phosphorylationhere we show that pkb inhibits mdm2 self-ubiquitination via phosphorylation of mdm2 on ser(166) and ser(188)
- TP53 (Cellular tumor antigen p53) [nuclear factor] down-regulates Proliferation (phenotype) (indirect).
  Evidence (PMID 7667317; Homo sapiens, fibroblast): P53 controls both the G2/M and the G1 cell cycle checkpoints and mediates reversible growth arrest in human fibroblasts
- TP53 [nuclear factor] increases the expression of MDM2 by transcriptional regulation (indirect).
  Evidence (PMID 7958853; Mus musculus): The p53 tumor suppressor protein trans-activates mdm2 itself, which is therefore considered a component of a p53 negative feedback loop.
- PDPK1 (3-phosphoinositide-dependent protein kinase 1) up-regulates the activity of AKT (protein family) by phosphorylation at Thr308 (KDGATMKtFCGTPEY).
  Evidence (PMID 10226025; Rattus norvegicus, brain): Protein kinase B (PKB) is activated by phosphorylation of Thr308 and of Ser473. Thr308 is phosphorylated by the 3-phosphoinositide-dependent protein kinase-1 (PDK1) but the identity of the kinase that phosphorylates Ser473 (provisionally termed PDK2) is unknown.
  Evidence (PMID 12808134; Mus musculus): Akt1 and akt2 are phosphorylated and activated by the protein kinase pdk1 at thr-308 or thr-309, respectively, in the activation t-loop, and further activation occurs through phosphorylation at ser-473 or ser-474, respectively. In this paper, we demonstrate that this is indeed the case, and report the purification and initial characterization of a 3 phosphoinositide-dependent protein kinase, pdk1, which activates pkb by phosphorylating it at thr308. Akt is directly phosphorylated and activated by pdk1. Akt/pkb activation requires the phosphorylation of thr308 in the activation loop by the phosphoinositide-dependent kinase 1 (pdk1).
  Evidence (PMID 9512493; Homo sapiens, muscle, skeletal muscle, myotube): The activation of PKBbeta and PKBamma by PDK11 was accompanied by the phosphorylation of the residues equivalent to Thr308 in PKBalpha, namely Thr309 (PKBbeta) and Thr305 (PKBgamma)
  Evidence (PMID 15718470; Homo sapiens): Akt/PKB activation requires the phosphorylation of Thr308 in the activation loop by the phosphoinositide-dependent kinase 1 (PDK1) and Ser473 within the carboxyl-terminal hydrophobic motif by an unknown kinase.
  Evidence (PMID 15743829; Homo sapiens): 3-phosphoinositide-dependent kinase 1 (PDK1) phosphorylates the activation loop of a number of protein serine/threonine kinases of the AGC kinase superfamily, including protein kinase B (PKB; also called Akt),
- PDPK1 up-regulates AKT (protein family) by phosphorylation.
  Evidence (PMID 21798082; Homo sapiens): Positive feedback involves mtorc2, which phosphorylates akt at serine 473, a phosphorylation required for maximum activation of akt in addition to phosphorylation at threonine 308 by pdk1.
- MDM2 (E3 ubiquitin-protein ligase Mdm2) destabilizes TP53 [nuclear factor] by ubiquitination.
  Evidence (PMID 23150757; Homo sapiens): Dual Roles of MDM2 in the Regulation of p53: Ubiquitination Dependent and Ubiquitination Independent Mechanisms of MDM2 Repression of p53 Activity
  Evidence (PMID 10935507; Homo sapiens): Many posttranslational modifications of p53, such as phosphorylation, dephosphorylation, acetylation and ribosylation, have been shown to occur following cellular stress. Some of these modifications may activate the p53 protein, interfere with MDM2 binding and/or dictate cellular localization of p53.
  Evidence (PMID 22337874; Homo sapiens): The E3 ubiquitin ligase, MDM2, uses a dual-site mechanism to ubiquitinate and degrade the tumor suppressor protein p53, involving interactions with the N-terminal hydrophobic pocket and the acidic domain of MDM2.

Genes: AKT1, AKT2, AKT3, AR, ERG, EZH2, FOXA1, HDAC1, HGF, MDM2, MET, MYC, NCOA2, NCOA3, NKX3-1, PDPK1, PIK3CA, PPARG, PTEN, SPOP, TMPRSS2, TP53, UBE2C